Ortholog: G2/mitotic-specific cyclin-B, other
KEGG ortholog K21777
Symbol: CCNB

## Functional classification
- KEGG Orthology (KO) > Brite Hierarchies > Protein families: genetic information processing > DNA replication proteins
- KEGG Orthology (KO) > Brite Hierarchies > Protein families: genetic information processing > Chromosome and associated proteins
- DNA replication proteins > Eukaryotic type > DNA Replication Termination Factors > Prevention of re-replication factors
- Chromosome and associated proteins > Eukaryotic type > Centrosome formation proteins > Cyclins

## Genes in model organisms
- Arabidopsis thaliana (thale cress): SDS, CYCB3;1, AT1G20590, CYCB2;3, CYCB1;5, CYCB2;4, CYCB2;1, CYCB1;4, CYCB1;3, CYCB2;2, CYCB1;1, CYC1BAT
- Oryza sativa japonica (Japanese rice): CycB1-1, CYCB1-1, OsJ_09984, CYCB2, CYCB1-5

## References
- Day IS and Reddy AS. Cloning of a family of cyclins from Arabidopsis thaliana. Biochim Biophys Acta 1218:115-8 (1994) PMID:8193159
